Rpn1: innate immunity interactions
Curated in InnateDB. Organism: Mus musculus.

Eed physically associates with Rpn1 (physical association). coimmunoprecipitation, stem cell, embryo, PMID 24457600